Valine, leucine and isoleucine degradation in Komagataella pastoris
Subsystem of Irani2015 - Genome-scale metabolic model of P.pastoris N-glycosylation (BioModels BIOMD0000001096), a genome-scale metabolic model of Komagataella pastoris. It holds 25 reactions and 5 genes.

1. (R)-2,3-Dihydroxy-3-methylpentanoate hydro-lyase (r950)
   (R)-2,3-Dihydroxy-3-methylpentanoate_C6H12O4 -> H2O_H2O + (S)-3-Methyl-2-oxopentanoic acid_C6H10O3  (cytosol)

2. L-Isoleucine:2-oxoglutarate aminotransferase (r533)
   L-Glutamate_C5H9NO4 + (S)-3-Methyl-2-oxopentanoic acid_C6H10O3 <-> 2-Oxoglutarate_C5H6O5 + L-Isoleucine_C6H13NO2  (cytosol)
   Genes: PAS_chr4_0248

3. (3S)-3-Methyl-2-oxopentanoate carboxy-lyase (r870)
   (S)-3-Methyl-2-oxopentanoic acid_C6H10O3 <-> CO2_CO2 + 2-Methylbutanal_C5H10O  (cytosol)
   Genes: PAS_chr1-1_0360

4. 3-Hydroxy-2-methylpropanoate:NAD+ oxidoreductase (r47)
   NAD+_C21H27N7O14P2 + (S)-3-Hydroxyisobutyrate_C4H8O3 <-> H+_H + NADH_C21H29N7O14P2 + (S)-Methylmalonate semialdehyde_C4H6O3  (mitochondrion)

5. (S)-Methylmalonate semialdehyde:NAD+ oxidoreductase (CoA-propanoylating) (r151)
   NAD+_C21H27N7O14P2 [cytosol] + CoA_C21H36N7O16P3S [mitochondrion] + (S)-Methylmalonate semialdehyde_C4H6O3 [mitochondrion] -> H+_H [mitochondrion] + CO2_CO2 [mitochondrion] + NADH_C21H29N7O14P2 [mitochondrion] + Propanoyl-CoA_C24H40N7O17P3S [mitochondrion]
   Genes: PAS_chr4_0470

6. (2S,3S)-3-hydroxy-2-methylbutanoyl-CoA:NAD+ oxidoreductase (r60)
   NAD+_C21H27N7O14P2 + (2S,3S)-3-Hydroxy-2-methylbutanoyl-CoA_C26H44N7O18P3S <-> H+_H + NADH_C21H29N7O14P2 + 2-Methylacetoacetyl-CoA_C26H42N7O18P3S  (mitochondrion)

7. acetyl-CoA:propanoyl-CoA 2-C-acetyltransferase (r346)
   CoA_C21H36N7O16P3S + 2-Methylacetoacetyl-CoA_C26H42N7O18P3S -> Acetyl-CoA_C23H38N7O17P3S + Propanoyl-CoA_C24H40N7O17P3S  (mitochondrion)
   Genes: PAS_chr1-4_0304

8. 3-Methylcrotonoyl-CoA:carbon-dioxide ligase (ADP-forming) (r1082)
   CO2_CO2 + ATP_C10H16N5O13P3 + 3-Methylcrotonyl-CoA_C26H42N7O17P3S -> ADP_C10H15N5O10P2 + Orthophosphate_H3O4P + 3-Methylglutaconyl-CoA_C27H42N7O19P3S  (mitochondrion)

9. (S)-3-Hydroxy-3-methylglutaryl-CoA hydro-lyase (r907)
   H2O_H2O + 3-Methylglutaconyl-CoA_C27H42N7O19P3S <-> (S)-3-Hydroxy-3-methylglutaryl-CoA_C27H44N7O20P3S  (mitochondrion)

10. (S)-3-hydroxy-3-methylglutaryl-CoA acetoacetate-lyase (r882)
   (S)-3-Hydroxy-3-methylglutaryl-CoA_C27H44N7O20P3S -> Acetyl-CoA_C23H38N7O17P3S + Acetoacetate_C4H6O3  (mitochondrion)

11. 3-methyl-2-oxobutanoate dehydrogenase (r175)
   Thiamin diphosphate_C12H19N4O7P2S + 3-Methyl-2-oxobutanoic acid_C5H8O3 -> CO2_CO2 + 2-Methyl-1-hydroxypropyl-ThPP_C16H27N4O8P2S  (mitochondrion)

12. 3-methyl-2-oxobutanoate dehydrogenase (r176)
   Enzyme N6-(lipoyl)lysine_C8H14NOS2R + 2-Methyl-1-hydroxypropyl-ThPP_C16H27N4O8P2S -> Thiamin diphosphate_C12H19N4O7P2S + [Dihydrolipoyllysine-residue (2-methylpropanoyl)transferase] S-(2-methylpropanoyl)dihydrolipoyllysine_C12H22NO2S2R  (mitochondrion)

13. 2-methylpropanoyl-CoA:enzyme N6-(dihydrolipoyl)lysine S-(2-methylpropanoyl)transferase (r348)
   CoA_C21H36N7O16P3S + [Dihydrolipoyllysine-residue (2-methylpropanoyl)transferase] S-(2-methylpropanoyl)dihydrolipoyllysine_C12H22NO2S2R -> Enzyme N6-(dihydrolipoyl)lysine_C8H16NOS2R + 2-Methylpropanoyl-CoA_C25H42N7O17P3S  (mitochondrion)

14. 2-methylpropanoyl-CoA:(acceptor) 2,3-oxidoreductase (r229)
   NAD+_C21H27N7O14P2 + 2-Methylpropanoyl-CoA_C25H42N7O17P3S -> H+_H + NADH_C21H29N7O14P2 + 2-Methylprop-2-enoyl-CoA_C25H40N7O17P3S  (mitochondrion)

15. (S)-3-Hydroxyisobutyryl-CoA hydro-lyase (r906)
   H2O_H2O + 2-Methylprop-2-enoyl-CoA_C25H40N7O17P3S -> (S)-3-Hydroxyisobutyryl-CoA_C25H42N7O18P3S  (mitochondrion)

16. (S)-3-Hydroxyisobutyryl-CoA hydrolase (r698)
   H2O_H2O + (S)-3-Hydroxyisobutyryl-CoA_C25H42N7O18P3S -> CoA_C21H36N7O16P3S + (S)-3-Hydroxyisobutyrate_C4H8O3  (mitochondrion)
   Genes: PAS_chr3_0937

17. (S)-2-methylbutanoyl-CoA:enzyme N6-(dihydrolipoyl)lysine S-(2-methylbutanoyl)transferase (r349)
   CoA_C21H36N7O16P3S + [Dihydrolipoyllysine-residue (2-methylpropanoyl)transferase] S-(2-methylbutanoyl)dihydrolipoyllysine_C13H24NO2S2R -> Enzyme N6-(dihydrolipoyl)lysine_C8H16NOS2R + (S)-2-Methylbutanoyl-CoA_C26H44N7O17P3S  (mitochondrion)

18. (S)-2-methylbutanoyl-CoA:acceptor 2,3-oxidoreductase (r230)
   NAD+_C21H27N7O14P2 + (S)-2-Methylbutanoyl-CoA_C26H44N7O17P3S -> H+_H + NADH_C21H29N7O14P2 + 2-Methylbut-2-enoyl-CoA_C26H42N7O17P3S  (mitochondrion)

19. (2S,3S)-3-Hydroxy-2-methylbutanoyl-CoA hydro-liase (r905)
   H2O_H2O + 2-Methylbut-2-enoyl-CoA_C26H42N7O17P3S -> (2S,3S)-3-Hydroxy-2-methylbutanoyl-CoA_C26H44N7O18P3S  (mitochondrion)

20. 3-methylbutanoyl-CoA:enzyme N6-(dihydrolipoyl)lysine S-(3-methylbutanoyl)transferase (r350)
   CoA_C21H36N7O16P3S + [Dihydrolipoyllysine-residue (2-methylpropanoyl)transferase] S-(3-methylbutanoyl)dihydrolipoyllysine_C13H24NO2S2R -> Enzyme N6-(dihydrolipoyl)lysine_C8H16NOS2R + 3-Methylbutanoyl-CoA_C26H44N7O17P3S  (mitochondrion)

21. 3-Methylbutanoyl-CoA:(acceptor) 2,3-oxidoreductase (r231)
   NAD+_C21H27N7O14P2 + 3-Methylbutanoyl-CoA_C26H44N7O17P3S -> H+_H + NADH_C21H29N7O14P2 + 3-Methylcrotonyl-CoA_C26H42N7O17P3S  (mitochondrion)

22. 3-methyl-2-oxobutanoate dehydrogenase (r177)
   Thiamin diphosphate_C12H19N4O7P2S + 4-Methyl-2-oxopentanoate_C6H10O3 -> CO2_CO2 + 3-Methyl-1-hydroxybutyl-ThPP_C17H29N4O8P2S  (mitochondrion)

23. 3-methyl-2-oxobutanoate dehydrogenase (r178)
   Enzyme N6-(lipoyl)lysine_C8H14NOS2R + 3-Methyl-1-hydroxybutyl-ThPP_C17H29N4O8P2S -> Thiamin diphosphate_C12H19N4O7P2S + [Dihydrolipoyllysine-residue (2-methylpropanoyl)transferase] S-(3-methylbutanoyl)dihydrolipoyllysine_C13H24NO2S2R  (mitochondrion)

24. 3-methyl-2-oxobutanoate dehydrogenase (r179)
   Thiamin diphosphate_C12H19N4O7P2S + (S)-3-Methyl-2-oxopentanoic acid_C6H10O3 -> CO2_CO2 + 2-Methyl-1-hydroxybutyl-ThPP_C17H29N4O8P2S  (mitochondrion)

25. 3-methyl-2-oxobutanoate dehydrogenase (2-methylpropanoyl-transferring) (r180)
   Enzyme N6-(lipoyl)lysine_C8H14NOS2R + 2-Methyl-1-hydroxybutyl-ThPP_C17H29N4O8P2S -> Thiamin diphosphate_C12H19N4O7P2S + [Dihydrolipoyllysine-residue (2-methylpropanoyl)transferase] S-(2-methylbutanoyl)dihydrolipoyllysine_C13H24NO2S2R  (mitochondrion)